Organism: Oceanicola batsensis HTCC2597
Source: RegPrecise 3
Regulator type: RNA regulatory element
Size: 2 genes in 2 operons
Method: comparative genomics reconstruction; positions are relative to the first gene's start codon

Regulated operons:
Operon COG4125
  Element: AGCGAGGACGACCTC... at -70 (score 25.6)
  COG4125 (OB2597_05315): Predicted membrane protein
Operon COG4125
  Element: AGCGAGGACGACCTC... at -70 (score 27.7)
  COG4125 (OB2597_08269): Predicted membrane protein

Regulon: mini-ykkC regulon
Biological process: Multidrug resistance
Regulator family: RF01068
Regulog: mini-ykkC - Rhodobacterales
